Deoxyguanosinetriphosphate triphosphohydrolase (dgt, PA1124); also called dGTP triphosphohydrolase, dGTPase

Organism: Pseudomonas aeruginosa PAO1
Location: Cytoplasmic
General function: Involved in magnesium ion binding
Specific function: dGTPase preferentially hydrolyzes dGTP over the other canonical NTPs

Metabolites:
Deoxyguanosine; dGTP; Guanosine; Guanosine triphosphate; Triphosphate; Water

Gene Ontology:
Function: binding; catalytic activity; cation binding; dGTPase activity; hydrolase activity; hydrolase activity, acting on ester bonds; ion binding; magnesium ion binding; metal ion binding; phosphoric ester hydrolase activity; triphosphoric monoester hydrolase activity
Process: cellular nitrogen compound metabolic process; GTP metabolic process; metabolic process; nitrogen compound metabolic process; nucleobase, nucleoside and nucleotide metabolic process; nucleobase, nucleoside, nucleotide and nucleic acid metabolic process; nucleoside phosphate metabolic process; nucleotide metabolic process; purine nucleoside triphosphate metabolic process; purine nucleotide metabolic process; purine ribonucleoside triphosphate metabolic process